3R-All-trans-3-hydroxyretinal-RBPs (cpd22094) in ModelSEED biochemistry

formula C20H28O2R, charge 0; SMILES *~O=C/C=C(C)/C=C/C=C(C)/C=C/C1=C(C)C[C@@H](O)CC1(C)C

Synonyms: a (3R)-all-trans-3-hydroxyretinal-[retinoid-binding protein]

MetaCyc 3R-All-trans-3-hydroxyretinal-RBPs

Formed in:
- (3R)-all-trans-3-hydroxyretinal + Retinoid-binding-proteins <=> H2O + 3R-All-trans-3-hydroxyretinal-RBPs (rxn23615)
- NADP + 3R-all-trans-3-hydroxyretinol-RBPs <=> NADPH + H+ + 3R-All-trans-3-hydroxyretinal-RBPs (rxn23616, EC 1.1.1.-)
- (3R)-all-trans-3-hydroxyretinal + Retinoid-binding-proteins <=> 3R-All-trans-3-hydroxyretinal-RBPs (rxn40512)